Relations of Homo sapiens ESAM in Comparative Toxicogenomics Database, through Pathway Commons
This database curates links between chemicals and genes. Its gene-to-gene pairs are inferred by rule, often only because both genes are linked to the same chemical, so the cited papers may not show a direct effect.

ESAM is affected by 2,2',4,4'-Tetrabromodiphenyl ether [PMID 31675489]; 2,4-dibromophenyl 2,4,6-tribromophenyl ether [PMID 31675489]; 3,3',5,5'-tetrabromobisphenol A [PMID 31675489]; 5-aza-2'-deoxycytidine [PMID 21856257]; CGP 52608 [PMID 28238834]; O-methyleugenol [PMID 32234424]; S-(1,2-dichlorovinyl)-L-cysteine [PMID 35811015]; aflatoxin B1 [PMID 27153756]; aldehyde [PMID 25014914]; aristolochic acid A [PMID 33212167]; benzo[a]pyrene [PMID 20106945, 21632981, 21964900, 22228805, 27901495, 32234424 and 1 more]; beta-naphthoflavone [PMID 32858204]; bisphenol A [PMID 31675489]; butanal [PMID 26079696]; cisplatin [PMID 22023808, 27392435]; copper(II) sulfate [PMID 19549813]; cyclosporin A [PMID 21632981, 25562108]; doxorubicin [PMID 29803840]; ethylparaben [PMID 37690743]; kojic acid [PMID 16595896]; lipopolysaccharide [PMID 35811015]; pentanal [PMID 26079696]; propanal [PMID 26079696]; quercetin [PMID 21632981]; sodium arsenite [PMID 29301061, 34032870].
ESAM is affected by trichostatin A [PMID 28542535]; tris(2-butoxyethyl) phosphate [PMID 29024780]; urethane [PMID 28818685].
ESAM is in a complex with RORA.